Pathway figure: Metabolic reprogramming and tolerance during sepsis-induced AKI
Paper: Metabolic reprogramming and tolerance during sepsis-induced AKI. Hernando Gómez, et al. Nat Rev Nephrol. ;13(3):143-151. PMC5508527, Figure 3
Possible Homo sapiens genes, matched automatically to the figure's text: TNF, TSC1, TSC2, RHEB, SIRT6, SIRT1, STAC

Caption: During the early metabolic response to sepsis, tubular epithelial cells might undergo a metabolic switch from oxidative phospharylation (OXPHOS) to aerobic glycolysis via the Akt/mTOR complex 1 (mTORC1)/hypoxia inducible factor 1α (HIF-1α) pathway, resulting in an early anabolic, proinflammatory stage. This stage is followed by a switch back to OXPHOS and entry into a late catabolic, anti-inflammatory stage. Dashed lines represent pathways that lead to aerobic glycolysis. Continuous lines represent pathways that might coordinate the switch from aerobic glycolysis back to OXPHOS during the adaptive catabolic phase. Various agents including 5-aminoimidazole-4-carboxamide ribonucleotide (AICAR), metformin and resveratrol and rapamycin have been used to activate or inactivate key portions of these pathways in experimental studies. ACC, acetyl-coenzyme A carboxylase; acetyl-CoA, acetyl-coenzyme A; AMP, adenosine monophosphate; ATP, adenosine triphosphate; AMPKα, AMP activated protein kinase catalytic subunit α; Cpt1, carnitin palmitoyltransferase 1; FAO, fatty acid oxidation; GLUT1, glucose transporter 1; ikkβ, inhibitor of NF-κB kinase subunit β; LDH, lactate dehydrogenase; LKB1, liver kinase B1; MCP-1, monocyte chemoattractant molecule 1; NAD+, nicotinamide adenine dinucleotide (oxidized); NADH, nicotinamide adenine dinucleotide (reduced); PDH, pyruvate dehydrogenase; PDHK, pyruvate dehydrogenase kinase; PFK1, phopsphofructokinase 1; PKM1, M1 isoform of pyruvate kinase; PKM2, M2 isoform of pyruvate kinase; PGC-1α, peroxisome proliferator-activated receptor γ co-activator 1-α; PI3K, phosphatidylinositol 3-kinase; Rheb, GTP-binding protein Rheb; ROS, reactive oxygen species; Sirt1, sirtuin 1; Sirt6, sirtuin 6; STAC, sirtuin activating compounds; TNF, tumour necrosis factor; TSC1, tuberous sclerosis 1; TSC2, tuberous sclerosis 2.
